Reactions recorded in ECMDB (Escherichia coli K-12 MG1655)

2 CDP-DG(10:0(3-OH)/15:0cyclo) + Glycerol 3-phosphate => 2 PGP(10:0(3-OH)/15:0cyclo) + Cytidine monophosphate + Hydrogen ion (PW_R005294)
2 CDP-DG(10:0(3-OH)/16:0) + Glycerol 3-phosphate => 2 PGP(10:0(3-OH)/16:0) + Cytidine monophosphate + Hydrogen ion (PW_R005299)
N1-(5-Phospho-a-D-ribosyl)-5,6-dimethylbenzimidazole + Water => Phosphate + N1-(alpha-D-ribosyl)-5,6-dimethyl-benzimidazole (R04594; PMID 21988831)
2 CDP-DG(10:0(3-OH)/16:1(9Z)) + Glycerol 3-phosphate => PGP(10:0(3-OH)/16:1(9Z)) + Cytidine monophosphate + Hydrogen ion (PW_R005303)
2 CDP-DG(10:0(3-OH)/17:0cycw7c) + Glycerol 3-phosphate => 2 PGP(10:0(3-OH)/17:0cycw7c) + Cytidine monophosphate + Hydrogen ion (PW_R005307)
2 CDP-DG(10:0(3-OH)/19:0cycv8c) + Glycerol 3-phosphate => 2 PGP(10:0(3-OH)/19:0cycv8c) + Cytidine monophosphate + Hydrogen ion (PW_R005316)
2 CDP-DG(10:0(3-OH)/19:iso) + Glycerol 3-phosphate => 2 PGP(10:0(3-OH)/19:iso) + Cytidine triphosphate + Hydrogen ion (PW_R005320)
2 CDP-DG(10:0/10:0(3-OH)) + Glycerol 3-phosphate => 2 PGP(10:0/10:0(3-OH)) + Cytidine monophosphate + Hydrogen ion (PW_R005324)
2 CDP-DG(10:0/12:0(3-OH)) + Glycerol 3-phosphate => 2 PGP(10:0/12:0(3-OH)) + Cytidine monophosphate + Hydrogen ion (PW_R005328)
2 CDP-1,2-ditetradecanoylglycerol + Glycerol 3-phosphate => 2 PGP(14:0/14:0) + Cytidine monophosphate + Hydrogen ion (PW_R005335)
2 CDP-DG(12:0(3-OH)/10:0(3-OH)) + Glycerol 3-phosphate => 2 PGP(12:0(3-OH)/10:0(3-OH)) + Cytidine monophosphate + Hydrogen ion (PW_R005339)
2 CDP-DG(12:0(3-OH)/10:0) + Glycerol 3-phosphate => 2 PGP(12:0(3-OH)/10:0) + Cytidine monophosphate + Hydrogen ion (PW_R005344)
2 CDP-1,2-didodecanoylglycerol + Glycerol 3-phosphate => 2 PGP(12:0/12:0) + Cytidine monophosphate + Hydrogen ion (PW_R005352)
Adenosine triphosphate + Hydrogen ion + Nicotinamide ribotide <=> Nicotinic acid adenine dinucleotide + Pyrophosphate (R03005; PMID 21988831)
2 CDP-DG(12:0(3-OH)/14:0(3-OH)) + Glycerol 3-phosphate => 2 PGP(12:0(3-OH)/14:0(3-OH)) + Cytidine monophosphate + Hydrogen ion (PW_R005362)
2 CDP-DG(12:0(3-OH)/14:0) + Glycerol 3-phosphate => 2 PGP(12:0(3-OH)/14:0) + Cytidine monophosphate + Hydrogen ion (PW_R005367)
2 CDP-DG(12:0(3-OH)/15:0) + Glycerol 3-phosphate => 2 PGP(12:0(3-OH)/15:0) + Cytidine monophosphate + Hydrogen ion (PW_R005371)
2 CDP-DG(12:0(3-OH)/15:0cyclo) + Glycerol 3-phosphate => 2 PGP(12:0(3-OH)/15:0cyclo) + Cytidine monophosphate + Hydrogen ion (PW_R005375)
2 CDP-DG(12:0(3-OH)/17:0cycw7c) + Glycerol 3-phosphate => 2 PGP(12:0(3-OH)/17:0cycw7c) + Cytidine monophosphate + Hydrogen ion (PW_R005380)
2 CDP-DG(12:0(3-OH)/18:1(9Z)) + Glycerol 3-phosphate => 2 PGP(12:0(3-OH)/18:1(9Z)) + Cytidine monophosphate + Hydrogen ion (PW_R005389)
2 CDP-DG(12:0(3-OH)/19:0cycv8c) + Glycerol 3-phosphate => 2 PGP(12:0(3-OH)/19:0cycv8c) + Cytidine monophosphate + Hydrogen ion (PW_R005393)
2 CDP-DG(12:0(3-OH)/19:iso) + Glycerol 3-phosphate => 2 PGP(12:0(3-OH)/19:iso) + Cytidine monophosphate + Hydrogen ion (PW_R005397)
2 CDP-DG(12:0/10:0(3-OH)) + Glycerol 3-phosphate => 2 PGP(12:0/10:0(3-OH)) + Cytidine monophosphate + Hydrogen ion (PW_R005401)
2 CDP-DG(12:0/14:0(3-OH)) + Glycerol 3-phosphate => 2 PGP(12:0/14:0(3-OH)) + Cytidine monophosphate + Hydrogen ion (PW_R005413)
Adenosine triphosphate + L-Leucine + tRNA(Leu) => Adenosine monophosphate + L-Leucyl-tRNA(Leu) + Pyrophosphate (PMID 21988831)
2 CDP-DG(12:0/19:iso) + Glycerol 3-phosphate => 2 PGP(12:0/19:iso) + Cytidine monophosphate + Hydrogen ion (PW_R005422)
2 CDP-DG(14:0(3-OH)/12:0(3-OH)) + Glycerol 3-phosphate => 2 PGP(14:0(3-OH)/12:0(3-OH)) + Cytidine monophosphate + Hydrogen ion (PW_R005426)
2 CDP-DG(14:0(3-OH)/12:0) + Glycerol 3-phosphate => 2 PGP(14:0(3-OH)/12:0) + Cytidine monophosphate + Hydrogen ion (PW_R005430)
2 CDP-DG(14:0(3-OH)/16:1(9Z)) + Glycerol 3-phosphate => 2 PGP(14:0(3-OH)/16:1(9Z)) + Cytidine monophosphate + Hydrogen ion (PW_R005447)
2 CDP-DG(14:0(3-OH)/17:0cycw7c) + Glycerol 3-phosphate => 2 PGP(14:0(3-OH)/17:0cycw7c) + Cytidine monophosphate + Hydrogen ion (PW_R005455)
2 CDP-DG(14:0/12:0(3-OH)) + Glycerol 3-phosphate => 2 PGP(14:0/12:0(3-OH)) + Cytidine monophosphate + Hydrogen ion (PW_R005460)
2 CDP-DG(15:0/10:0(3-OH)) + Glycerol 3-phosphate => 2 PGP(15:0/10:0(3-OH)) + Cytidine monophosphate + Hydrogen ion (PW_R005468)
2 CDP-DG(15:0/12:0(3-OH)) + Glycerol 3-phosphate => 2 PGP(15:0/12:0(3-OH)) + Cytidine monophosphate + Hydrogen ion (PW_R005472)
2 CDP-DG(15:0cyclo/10:0(3-OH)) + Glycerol 3-phosphate => 2 PGP(15:0cyclo/10:0(3-OH)) + Cytidine monophosphate + Hydrogen ion (PW_R005480)
2 CDP-DG(16:0/10:0(3-OH)) + Glycerol 3-phosphate => 2 PGP(16:0/10:0(3-OH)) + Cytidine monophosphate + Hydrogen ion (PW_R005484)
2-Octaprenyl-3-methyl-6-methoxy-1,4-benzoquinol + 0.5Oxygen => 2-Octaprenyl-3-methyl-5-hydroxy-6-methoxy-1,4-benzoquinol (PMID 21988831)
2 CDP-DG(16:0/14:0(3-OH)) + Glycerol 3-phosphate => 2 PGP(16:0/14:0(3-OH)) + Cytidine monophosphate + Hydrogen ion (PW_R005488)
2 CDP-DG(16:1(9Z)/14:0(3-OH)) + Glycerol 3-phosphate => 2 PGP(16:1(9Z)/14:0(3-OH)) + Cytidine monophosphate + Hydrogen ion (PW_R005502)
2 CDP-DG(16:1(9Z)/17:0cycw7c) + Glycerol 3-phosphate => 2 PGP(16:1(9Z)/17:0cycw7c) + Cytidine monophosphate + Hydrogen ion (PW_R005507)
2 CDP-DG(17:0cycw7c/10:0(3-OH)) + Glycerol 3-phosphate => 2 PGP(17:0cycw7c/10:0(3-OH)) + Cytidine monophosphate + Hydrogen ion (PW_R005527)
2 CDP-DG(17:0cycw7c/12:0(3-OH)) + Glycerol 3-phosphate => 2 PGP(17:0cycw7c/12:0(3-OH)) + Cytidine monophosphate + Hydrogen ion (PW_R005537)
2 PGP(10:0(3-OH)/10:0) + Water => 2 PG(10:0(3-OH)/10:0) + Phosphate (PW_R005283)
2 PGP(10:0(3-OH)/12:0(3-OH)) + Water => 2 PG(10:0(3-OH)/12:0(3-OH)) + Phosphate (PW_R005287)
2 PGP(10:0(3-OH)/12:0) + Water => 2 PG(10:0(3-OH)/12:0) + Phosphate (PW_R005291)
2 PGP(10:0(3-OH)/15:0cyclo) + Water => 2 PG(10:0(3-OH)/15:0cyclo) + Phosphate (PW_R005295)
2 PGP(10:0(3-OH)/16:0) + Water => 2 PG(10:0(3-OH)/16:0) + Phosphate (PW_R005300)
L-Aspartic acid + Adenosine triphosphate + L-Glutamine + Water => Adenosine monophosphate + L-Asparagine + L-Glutamate + Hydrogen ion + Pyrophosphate (R00578; PMID 22102590, 21988831)
2 PGP(10:0(3-OH)/16:1(9Z)) + Water => 2 PG(10:0(3-OH)/16:1(9Z)) + Phosphate (PW_R005304)
2 PGP(10:0(3-OH)/17:0cycw7c) + Water => 2 PG(10:0(3-OH)/17:0cycw7c) + Phosphate (PW_R005308)
2 PGP(10:0(3-OH)/19:0cycv8c) + Water => 2 PG(10:0(3-OH)/19:0cycv8c) + Phosphate (PW_R005317)
2 PGP(10:0(3-OH)/19:iso) + Water => 2 PG(10:0(3-OH)/19:iso) + Phosphate (PW_R005321)
2 PGP(10:0/10:0(3-OH)) + Water => 2 PG(10:0/10:0(3-OH)) + Phosphate (PW_R005325)
2 PGP(10:0/12:0(3-OH)) + Water => 2 PG(10:0/12:0(3-OH)) + Phosphate (PW_R005329)
2 PGP(14:0/14:0) + Water => PG(14:0/14:0) + Phosphate (PW_R005336)
2 PGP(12:0(3-OH)/10:0(3-OH)) + Water => 2 PG(12:0(3-OH)/10:0(3-OH)) + Phosphate (PW_R005340)
2 PGP(12:0(3-OH)/10:0) + Water => 2 PG(12:0(3-OH)/10:0) + Phosphate (PW_R005345)
2 PGP(12:0/12:0) + Water => 2 PG(12:0/12:0) + Phosphate (PW_R005353)
N-Acetyl-D-Glucosamine 6-Phosphate + Water <=> Acetic acid + Glucosamine 6-phosphate (R02059; PMID 21988831)
2 PGP(12:0(3-OH)/14:0(3-OH)) + Water => 2 PG(12:0(3-OH)/14:0(3-OH)) + Phosphate (PW_R005363)
2 PGP(12:0(3-OH)/14:0) + Water => 2 PG(12:0(3-OH)/14:0) + Phosphate (PW_R005368)